Caption: Graphical presentation of acetylation mediated regulation of p53 tumor suppressive functions, as revealed in mouse models.Wild type p53 retains all tumor suppressive functions; 1KR is unable to induce apoptosis; 3KR is defective in apoptosis and cell cycle arrest; 4KR is not capable of undergoing apoptosis, cell cycle arrest and ferroptosis; 5KR further loses the ability to repress mTOR pathway.
Paper: Deciphering the acetylation code of p53 in transcription regulation and tumor suppression. Zhangchuan Xia, et al. Oncogene. ;41(22):3039-3050. PMC9149126, F3
Pathway figure: Deciphering the acetylation code of p53 in transcription regulation and tumor suppression
